BEND2 (Homo sapiens): relations recorded in Comparative Toxicogenomics Database

BEND2 is affected by Arsenic [PMID 25304211]; benzo[a]pyrene [PMID 27901495, 30157460]; nickel atom [PMID 23195993].